Curated chemical-gene interactions, Comparative Toxicogenomics Database (part 1 of 2)
Organism: Rattus norvegicus

The compound results in increased expression of mRNA:
- Afg2a, Akirin2, Akt1s1, Aldh1a1, Apoe, Arl5c, Asb14, Asb5, Asb6, Bag5, Bbc3, Casp8, Ccnb1ip1, Cdca5, Cdca7, Cdca8, Cdk5rap1, Cgrrf1, Cntf, Csf1, Ddit3, Dok3, Dph1, Eif2ak2, Eif3d, Eif3g, Eif3j, Eif4a2, Fanci, Fbxw4, Fcgr2b, Gabbr1, Gadd45g, Ghrh, Gpx1, Grb10, Gsto2, Gstt2, H1f10, Hck, Helq, Hexim2, Hp, Hus1, Ifrd1, Igf2bp2, Igfbpl1, Igflr1, Il22, Jun, Lama5, Mdm2, Ndufs3, Nfkbil1, Nfrkb, Notch1, Nup43, Pdcd4, Pdcd7, Pdrg1, Pou1f1, Pparg, Psmd9, Rab25, Rasal3, Rassf1, Rbks, Rgs2, Rgs4, Rhoh, Safb, Setdb1, Slc27a5, Sybu, Tbxa2r, Tnfrsf12a, Traf2, Upf3a, Vti1a (PMID 26141394)
- mt-Atp8, Bnip3l, Cat, mt-Co1, mt-Co2, mt-Co3, Cyc1, Gabpa, mt-Nd3, mt-Nd5, mt-Nd6, Ndufaf1, Ndufaf2, Ndufaf3, Ndufaf4, Ndufs1, Ndufs4, Ndufs6, Ndufs7, Ndufs8, Ndufv1, Ndufv2, Ndufv3, Pink1, Ppargc1a, Ppargc1b, Pprc1, Prkn, Sdha, Sdhb, Sod2, Tfam, Ucp1, Ucp2, Ucp3, Uqcrfs1 (PMID 29870751)
- Coa5, Ddx55, Dnm1l, Pex5, Tfb1m, Tfb2m (PMID 36863559)
- Il11, Il1b, Il6, Mmp9, Tnf (PMID 29079362)
- Casp3, Casp9, Cdkn1a, Cdkn2a (PMID 29567467)
- Bax, Bcl2, Tp53 (PMID 21296132)
- Dnmt1, Dnmt3a, Il1a (PMID 31279042)
- Gnrh1, Gnrhr (PMID 26847343)
- Becn1 (PMID 30629952)
- Hspa5 (PMID 29454614)
- Map1lc3b (PMID 29413859)

The compound affects the expression of protein:
- Acat2, Aco2, Actb, Adprh, Aldh1a1, Anp32b, Anxa5, Aprt, Atp5f1a, Atp5f1b, Atp5pd, Atp6v1a, Atp6v1b2, Bpnt1, Calm1, Capns1, Cbr1, Cfl1, Ckb, Clic1, Cnpy2, Cope, Cox6c, Ctrb1, Dnajc4, Dstn, Eef1d, Eef1g, Eef2, Eif3i, Eif5a, Eif6, Eloc, Eno1, Erp29, Ezr, Fbxo2, Fkbp4, Fscn1, Fubp1, G6pd, Gapdh, Gss, Gstp1, Hnrnpa2b1, Hnrnpa3, Hnrnpab, Hnrnph1, Hnrnpk, Hsp90aa1, Hsp90ab1, Hsp90b1, Hspa4, Hspa5, Hspa8, Hspa9, Hspd1, Idh3a, Krt8, Lgals1, Lrpap1, Mcm7, Mdh1, Mesd, Mpst, Mtpn, Ndufs3, Nme2, Npm1, Nucb1, Oat, P4hb, Pa2g4, Park7, Pcna, Pdcd10, Pdhb, Pdia3, Pfn1, Pgam1, Pgk1, Pgls, Phb1, Pkig, Pkm, Ppia, Prdx3, Prdx4, Psma4, Psma6, Psmb3, Psmb7, Ranbp1, Rcn1, Rplp2, Rps21, Rpsa, Ruvbl2, Set, Sh3gl1, Skp1, Snrpf, Sod1, Stoml2, Taldo1, Tcp1, Tkt, Tpi1, Trap1, Tuba1c, Tubb5, Tufm, Ube2n, Uchl1, Vdac1, Ywhab, Ywhae, Ywhag, Ywhaq (PMID 26141394)
- Atg5, Bax, Bcl2l1, Casp3, Mtor (PMID 29413859)

The compound results in decreased expression of mRNA:
- Aars1, Abcb1a, Acly, Akna, Akt1, Aldoc, App, Arhgap18, Arsa, Atp11a, Atp1a1, Cars1, Ckmt2, Cox6c-ps1, Creb3l1, Crem, Crtc3, Cyb5r1, Cyfip1, Cyp11a1, Dars2, Dusp1, Ergic2, Ermp1, Ero1a, Fgf4, G6pd, Gapdh, Gatm, Gh1, Ghitm, Gpx2, Grm4, Gsdma, Gsk3b, H6pd, Hipk3, Hsp90ab1, Htra4, Idh1, Igfbp4, Kif16b, Krt1, Lars1, Mars2, Mcf2l, Mmd, Mthfd2, Nars1, Nptxr, Nqo1, Pde10a, Pdlim1, Pik3r2, Pkib, Prkcb, Prkcz, Qsox1, Qsox2, Rab27a, Rasd1, Rassf4, Rgs12, Rpia, Sema3f, Serpine2, Sgms1, Slc29a4, Slit1, Sod2, Sstr1, Stat1, Stat2, Stat3, Stk4, Sucnr1, Suox, Syt11, Syt17, Terc, Tmem102, Tmem123 (PMID 26141394)
- Bcl2, mt-Cytb, Ndufs5 (PMID 29870751)
- Ccnd1, Cdk4, Rb1 (PMID 29567467)
- Gnrh1 (PMID 26569305)
- Star (PMID 25542145)

The compound results in increased expression of protein:
- Dnmt1, Dnmt3a, Il11, Il1b, Il6 (PMID 31279042)
- Atg3, Nfe2l2, Pink1, Prkn (PMID 29870751)
- Bax, Bcl2, Tp53 (PMID 21296132)
- Casp3, Cdkn1a, Cdkn2a (PMID 29567467)
- Mmp13, Tgfbr1, Tgfbr2 (PMID 35213812)
- Ddit3, Hspa5 (PMID 29454614)
- Casp12 (PMID 34673134)

The compound affects the expression of mRNA:
- mt-Atp6, Esrra, Nrf1, Tfb1m, Tfb2m (PMID 29870751)
- Il6 (PMID 31279042)

The compound results in decreased expression of protein:
- Ccnd1, Cdk4 (PMID 29567467)
- Fshb, Lhb (PMID 26569305)
- Star (PMID 25542145)

The compound results in decreased methylation of promoter:
- Il11, Il1a, Il6, Tnf (PMID 31279042)

The compound results in increased phosphorylation of protein:
- Mlkl, Ripk3 (PMID 39966150)
- Eif2s1 (PMID 29454614)

The compound affects the localization of protein modified form:
- Creb1, Rela (PMID 29079362)

The compound affects the localization of protein:
- Akna (PMID 29079362)

The compound results in increased expression of protein modified form:
- Casp3 (PMID 30629952)

The compound results in increased secretion of protein:
- Lhb (PMID 26847343)

The compound results in decreased phosphorylation of protein:
- Rb1 (PMID 29567467)

Interactions in context:
- the compound promotes the reaction [GABPA protein binds to AFG1L] (PMID 36863559)
- 2-(2-amino-3-methoxyphenyl)-4H-1-benzopyran-4-one inhibits the reaction [the compound results in decreased expression of AKNA mRNA] (PMID 29079362)
- 3-(4-methylphenylsulfonyl)-2-propenenitrile inhibits the reaction [the compound results in decreased expression of AKNA mRNA] (PMID 29079362)
- AKNA protein affects the reaction [the compound results in decreased expression of GH1 mRNA] (PMID 29079362)
- AKNA protein affects the reaction [the compound results in increased expression of IL1B mRNA] (PMID 29079362)
- AKNA protein affects the reaction [the compound results in increased expression of IL6 mRNA] (PMID 29079362)
- N-(2-(4-bromocinnamylamino)ethyl)-5-isoquinolinesulfonamide inhibits the reaction [the compound results in decreased expression of AKNA mRNA] (PMID 29079362)
- SB 203580 inhibits the reaction [the compound results in decreased expression of AKNA mRNA] (PMID 29079362)
- the compound promotes the reaction [CREB1 protein binds to AKNA promoter] (PMID 29079362)
- the compound promotes the reaction [RELA protein binds to AKNA promoter] (PMID 29079362)
- the compound promotes the reaction [GABPA protein binds to AR] (PMID 36863559)
- 3-methyladenine inhibits the reaction [the compound results in increased expression of BECN1 mRNA] (PMID 30629952)
- Selenium deficiency inhibits the reaction [the compound results in increased expression of BECN1 mRNA] (PMID 30629952)
- Sirolimus promotes the reaction [the compound results in increased expression of BECN1 mRNA] (PMID 30629952)
- [Selenium deficiency co-treated with the compound] results in decreased expression of CAMP mRNA (PMID 38796086)
- 3-methyladenine promotes the reaction [the compound results in increased expression of CASP3 protein modified form] (PMID 30629952)
- 6-hydroxy-2,5,7,8-tetramethylchroman-2-carboxylic acid inhibits the reaction [the compound results in increased activity of CASP3 protein] (PMID 21296132)
- Selenium deficiency promotes the reaction [the compound results in increased expression of CASP3 protein modified form] (PMID 30629952)
- Sirolimus inhibits the reaction [the compound results in increased expression of CASP3 protein modified form] (PMID 30629952)
- the compound results in increased cleavage of and results in increased activity of CASP3 protein (PMID 21296132)
- 6-hydroxy-2,5,7,8-tetramethylchroman-2-carboxylic acid inhibits the reaction [the compound results in increased activity of CASP9 protein] (PMID 21296132)
- the compound results in increased cleavage of and results in increased activity of CASP9 protein (PMID 21296132)
- GABPA promotes the reaction [the compound results in increased expression of COA5 mRNA] (PMID 36863559)
- the compound promotes the reaction [GABPA protein binds to COA5] (PMID 36863559)
- Selenomethionine inhibits the reaction [the compound results in increased expression of DDIT3 mRNA] (PMID 29454614)
- Selenomethionine inhibits the reaction [the compound results in increased expression of DDIT3 protein] (PMID 29454614)
- GABPA promotes the reaction [the compound results in increased expression of DDX55 mRNA] (PMID 36863559)
- the compound promotes the reaction [GABPA protein binds to DDX55] (PMID 36863559)
- the compound promotes the reaction [GABPA protein binds to DISC1] (PMID 36863559)
- GABPA promotes the reaction [the compound results in increased expression of DNM1L mRNA] (PMID 36863559)
- PINK1 promotes the reaction [the compound results in increased expression of DNM1L mRNA] (PMID 36863559)
- the compound promotes the reaction [GABPA protein binds to DNM1L] (PMID 36863559)
- Selenomethionine inhibits the reaction [the compound results in increased phosphorylation of EIF2S1 protein] (PMID 29454614)
- the compound promotes the reaction [GABPA protein binds to FBXO31] (PMID 36863559)
- PINK1 promotes the reaction [the compound results in increased expression of FIS1 mRNA] (PMID 36863559)
- GABPA promotes the reaction [the compound results in increased expression of NDUFAF1 mRNA] (PMID 36863559)
- GABPA promotes the reaction [the compound results in increased expression of NDUFAF2 mRNA] (PMID 36863559)
- GABPA promotes the reaction [the compound results in increased expression of NDUFAF4 mRNA] (PMID 36863559)
- GABPA promotes the reaction [the compound results in increased expression of NDUFS3 mRNA] (PMID 36863559)
- GABPA promotes the reaction [the compound results in increased expression of NDUFS7 mRNA] (PMID 36863559)
- GABPA promotes the reaction [the compound results in increased expression of PEX5 mRNA] (PMID 36863559)
- GABPA promotes the reaction [the compound results in increased expression of TFAM mRNA] (PMID 36863559)
- GABPA promotes the reaction [the compound results in increased expression of TFB1M mRNA] (PMID 36863559)
- GABPA promotes the reaction [the compound results in increased expression of TFB2M mRNA] (PMID 36863559)
- the compound promotes the reaction [GABPA protein binds to COXFA4] (PMID 36863559)
- the compound promotes the reaction [GABPA protein binds to NDUFA1] (PMID 36863559)
- the compound promotes the reaction [GABPA protein binds to NDUFA12] (PMID 36863559)
- the compound promotes the reaction [GABPA protein binds to NDUFA9] (PMID 36863559)
- the compound promotes the reaction [GABPA protein binds to NDUFAF1] (PMID 36863559)
- the compound promotes the reaction [GABPA protein binds to NDUFAF2] (PMID 36863559)
- the compound promotes the reaction [GABPA protein binds to NDUFAF4] (PMID 36863559)
- the compound promotes the reaction [GABPA protein binds to NDUFB2] (PMID 36863559)
- the compound promotes the reaction [GABPA protein binds to NDUFB3] (PMID 36863559)
- the compound promotes the reaction [GABPA protein binds to NDUFB4] (PMID 36863559)
- the compound promotes the reaction [GABPA protein binds to NDUFB5] (PMID 36863559)
- the compound promotes the reaction [GABPA protein binds to NDUFB7] (PMID 36863559)
- the compound promotes the reaction [GABPA protein binds to NDUFS3] (PMID 36863559)
- the compound promotes the reaction [GABPA protein binds to NDUFS7] (PMID 36863559)
- the compound promotes the reaction [GABPA protein binds to NSFL1C] (PMID 36863559)
- the compound promotes the reaction [GABPA protein binds to PARG] (PMID 36863559)
- the compound promotes the reaction [GABPA protein binds to PEX5] (PMID 36863559)
- the compound promotes the reaction [GABPA protein binds to TFAM] (PMID 36863559)
- the compound promotes the reaction [GABPA protein binds to TFB1M] (PMID 36863559)
- the compound promotes the reaction [GABPA protein binds to TFB2M] (PMID 36863559)
- the compound promotes the reaction [GABPA protein binds to UQCRFS1] (PMID 36863559)
- the compound promotes the reaction [GABPA protein binds to YARS2] (PMID 36863559)
- the compound results in increased expression of and results in increased localization of GABPA protein (PMID 36863559)
- 2-(2-amino-3-methoxyphenyl)-4H-1-benzopyran-4-one inhibits the reaction [the compound results in decreased expression of GH1 mRNA] (PMID 29079362)
- 3-(4-methylphenylsulfonyl)-2-propenenitrile inhibits the reaction [the compound results in decreased expression of GH1 mRNA] (PMID 29079362)
- alpha-cyano-(3,4-dihydroxy)-N-benzylcinnamide inhibits the reaction [the compound results in decreased expression of GH1 mRNA] (PMID 29079362)
- farnesylthiosalicylic acid inhibits the reaction [the compound results in decreased expression of GH1 mRNA] (PMID 29079362)
- N-(2-(4-bromocinnamylamino)ethyl)-5-isoquinolinesulfonamide inhibits the reaction [the compound results in decreased expression of GH1 mRNA] (PMID 29079362)
- SB 203580 inhibits the reaction [the compound results in decreased expression of GH1 mRNA] (PMID 29079362)
- the compound results in decreased expression of and results in decreased secretion of GH1 protein (PMID 26141394)
- Selenomethionine inhibits the reaction [the compound results in increased expression of HSPA5 mRNA] (PMID 29454614)
- Selenomethionine inhibits the reaction [the compound results in increased expression of HSPA5 protein] (PMID 29454614)
- Decitabine promotes the reaction [the compound results in decreased methylation of IL11 promoter] (PMID 31279042)
- Decitabine promotes the reaction [the compound results in increased expression of IL11 mRNA] (PMID 31279042)
- 2-(2-amino-3-methoxyphenyl)-4H-1-benzopyran-4-one inhibits the reaction [the compound results in increased expression of IL1B mRNA] (PMID 29079362)
- 3-(4-methylphenylsulfonyl)-2-propenenitrile inhibits the reaction [the compound results in increased expression of IL1B mRNA] (PMID 29079362)
- alpha-cyano-(3,4-dihydroxy)-N-benzylcinnamide inhibits the reaction [the compound results in increased expression of IL1B mRNA] (PMID 29079362)
- Decitabine promotes the reaction [the compound results in increased expression of IL1B mRNA] (PMID 31279042)
- N-(2-(4-bromocinnamylamino)ethyl)-5-isoquinolinesulfonamide inhibits the reaction [the compound results in increased expression of IL1B mRNA] (PMID 29079362)
- SB 203580 inhibits the reaction [the compound results in increased expression of IL1B mRNA] (PMID 29079362)
- Decitabine promotes the reaction [the compound results in increased expression of IL6 mRNA] (PMID 31279042)
- Decitabine promotes the reaction [the compound results in increased expression of IL6 protein] (PMID 31279042)
- the compound results in increased expression of and results in increased cleavage of MAP1LC3B protein (PMID 29413859)
- PINK1 promotes the reaction [the compound results in increased expression of MFN1 mRNA] (PMID 36863559)
- 2-(2-amino-3-methoxyphenyl)-4H-1-benzopyran-4-one inhibits the reaction [the compound results in increased expression of MMP9 mRNA] (PMID 29079362)
- 3-(4-methylphenylsulfonyl)-2-propenenitrile inhibits the reaction [the compound results in increased expression of MMP9 mRNA] (PMID 29079362)
- alpha-cyano-(3,4-dihydroxy)-N-benzylcinnamide inhibits the reaction [the compound results in increased expression of MMP9 mRNA] (PMID 29079362)
- N-(2-(4-bromocinnamylamino)ethyl)-5-isoquinolinesulfonamide inhibits the reaction [the compound results in increased expression of MMP9 mRNA] (PMID 29079362)
- SB 203580 inhibits the reaction [the compound results in increased expression of MMP9 mRNA] (PMID 29079362)
- N-(2-(4-bromocinnamylamino)ethyl)-5-isoquinolinesulfonamide inhibits the reaction [the compound results in increased expression of NFE2L2 protein] (PMID 29870751)
- NFE2L2 protein affects the reaction [the compound results in increased expression of PINK1 protein] (PMID 29870751)
- PINK1 promotes the reaction [the compound results in increased expression of OPA1 mRNA] (PMID 36863559)
- N-(2-(4-bromocinnamylamino)ethyl)-5-isoquinolinesulfonamide inhibits the reaction [the compound results in increased expression of PINK1 protein] (PMID 29870751)
- [Selenium deficiency co-treated with the compound] results in decreased expression of PRKAA2 mRNA (PMID 38796086)
- [Selenium deficiency co-treated with the compound] results in decreased expression of SIRT1 mRNA (PMID 38796086)
- Decitabine promotes the reaction [the compound results in decreased methylation of TNF promoter] (PMID 31279042)
- Decitabine promotes the reaction [the compound results in increased expression of TNF mRNA] (PMID 31279042)

Effects on cell and tissue processes:
- [Selenium deficiency co-treated with the compound] affects amine metabolic process, in Heart (PMID 38796086)
- [[Selenium deficiency co-treated with the compound] affects amine metabolic process] which results in decreased abundance of Betaine, in Heart (PMID 38796086)
- [[Selenium deficiency co-treated with the compound] affects amine metabolic process] which results in decreased abundance of Cyclohexylamines, in Heart (PMID 38796086)
- [[Selenium deficiency co-treated with the compound] affects amine metabolic process] which results in decreased abundance of Edetic Acid, in Heart (PMID 38796086)
- [Selenium deficiency co-treated with the compound] affects amino acid metabolic process, in Heart (PMID 38796086)
- [[Selenium deficiency co-treated with the compound] affects amino acid metabolic process] which results in decreased abundance of Histidine, in Heart (PMID 38796086)
- [[Selenium deficiency co-treated with the compound] affects amino acid metabolic process] which results in decreased abundance of O-acetylserine, in Heart (PMID 38796086)
- [[Selenium deficiency co-treated with the compound] affects amino acid metabolic process] which results in increased abundance of N-acetylmethionine, in Heart (PMID 38796086)
- [[Selenium deficiency co-treated with the compound] affects amino acid metabolic process] which results in increased abundance of S-Adenosylmethionine, in Heart (PMID 38796086)
- the compound results in increased apoptotic DNA fragmentation, in Pituitary Gland, Cell Line (PMID 29567467)
- [Decitabine co-treated with the compound] results in increased apoptotic process, in Liver, Cell Line (PMID 31279042)
- the compound results in increased apoptotic process, in Pituitary Gland, Cell Line (PMID 29870751)
- the compound results in increased ATP biosynthetic process, in Pituitary Gland, Cell Line (PMID 29870751)
- the compound results in increased autophagosome organization, in Pituitary Gland, Cell Line (PMID 29870751)
- the compound results in increased C-5 methylation of cytosine, in Liver (PMID 31279042)

Compound: T-2 Toxin (MeSH D013605)
